Curated chemical-gene interactions, Comparative Toxicogenomics Database
Organism: Homo sapiens

The compound affects the localization of protein:
- KLF2 (PMID 36214828)

Effects on cell and tissue processes:
- [Sirolimus results in increased cellular response to fluid shear stress] inhibits the reaction [[the compound affects protein import into nucleus] which results in increased import of KLF2 protein], in Urinary Bladder, Cell Line, Tumor (PMID 36214828)
- the compound affects protein import into nucleus, in Urinary Bladder, Cell Line, Tumor (PMID 36214828)
- [the compound affects protein import into nucleus] which results in increased import of KLF2 protein, in Urinary Bladder, Cell Line, Tumor (PMID 36214828)

Compound: yoda-1 (MeSH C000708435)
